Organism: Homo sapiens

Regulation collected from pathway and interaction resources:
- CDX1 (Homeobox protein CDX-1) induces transcription of [this gene product] [CytReg, ExTRI; PMID 16517733]
- CDX2 (Homeobox protein CDX-2) induces transcription of [this gene product] [CytReg; PMID 16517733]

Intercellular roles and location: ecm, extracellular, ligand, secreted

Target: CCL25
Identifier: O15444
Protein name: C-C motif chemokine 25